Compound: 4,5-seco-Dopa
KEGG compound C17758

## Properties
* Formula: C9H11NO6
* Exact mass: 229.0586
* Mol weight: 229.19

## Reactions
* 3,4-Dihydroxy-L-phenylalanine + Oxygen <=> 4,5-seco-Dopa (R08836, EC 1.13.11.-)
* 4,5-seco-Dopa <=> Betalamic acid + H2O (R08837)

## Pathways
* Betalain biosynthesis (map00965)
* Metabolic pathways (map01100)
* Biosynthesis of secondary metabolites (map01110)

## Modules
* Betacyanin biosynthesis, L-tyrosine => amaranthin (M00961)

## Cross-references
* PubChem: 96024085
* ChEBI: 16098
* J-GLOBAL: J2.751.701C
